Pathway figure: The central carbon metabolism (CCM)
Paper: The Redox Status of Cancer Cells Supports Mechanisms behind the Warburg Effect. Jorgelindo da Veiga Moreira, et al. Metabolites. 2016 Dec;6(4):33. PMC5192439, F1

Caption: The central carbon metabolism (CCM). The CCM combines enzymatic reactions that convert carbon sources into biomass precursors. This figure shows the five main pathways forming the CCM: glycolysis, the pentose phosphate pathway, the tricarboxylic acid cycle (TCA), lipogenesis, and beta-oxidation. Two opposite metabolic demands are at the core of the CCM: anabolic reactions, which consist in biomass synthesis, and catabolic reactions, leading to the breakdown of macromolecules for energetic use. These two aspects of cell metabolism are managed by biochemical oscillators, including redox couples, such as nicotinamide adenine dinucleotide (NAD+/NADH) and nicotinamide adenine dinucleotide phosphate (NADP+/NADPH), and the universal energy carrier, adenine triphosphate (ATP/ADP). Transitions in CCM are reported to depend on these bio-oscillators. The NAD+/NADH ratio measures the glycolytic flux (glycolysis, PPP, and oxidative phosphorylation (OXPHOS). A high NADP+/NADPH ratio rewires glucose oxidation to the pentose phosphate pathway, whereas a low NADP+/NADPH ratio triggers lipogenesis. The ATP/(ADP + Pi) ratio senses the metabolic state of the cell and may lead to metabolic switches in the CCM.
